Nicotine (cpd00554) in ModelSEED biochemistry

formula C10H15N2, charge 1, mass 162.0; SMILES C[NH+]1CCC[C@H]1c1cccnc1; InChIKey SNICXCGAKADSCV-JTQLQIEISA-O

Synonyms: (2S)-1-methyl-2-(pyridin-3-yl)pyrrolidinium; (S)-nicotine; (S)-3-(1-Methylpyrrolidin-2-yl)pyridine; (S)-3-(1-methylpyrrolidin-2-yl)pyridine; (S)-Nicotine; (S)-nicotinium cation

KEGG C00745; MetaCyc NICOTINE; ChEBI 59806

Formed in:
- H+ + Niacin + 1-Methylpyrrolinium => CO2 + Nicotine (rxn02053)
- NADP + 3,6-dihydroxynicotine => NADPH + 3 H+ + Nicotine (rxn23351)
- Formaldehyde + 2 H+ + Nornicotine => H2O + Nicotine (rxn26778)
Consumed in:
- Nicotine => Nornicotine (rxn04569)
- H2O + Nicotine + A <=> (S)-6-Hydroxynicotine + AH2 (rxn15374, EC 1.5.99.4)
- Nicotine => (+)-Nornicotine (rxn15637)
- H2O + Nicotine + A <=> (R)-6-Hydroxynicotine + AH2 (rxn15708, EC 1.5.99.4)
- H2O + Nicotine + Acceptor <=> (S)-6-Hydroxynicotine + Donor-H2 (rxn20276, EC 1.5.99.4)
- Nicotine + Acceptor <=> N-methylmyosmine + Donor-H2 (rxn23364, EC 1.3.99.-)
- O2 + Nicotine + Reduced-Flavoproteins <=> H2O + H+ + 2'-hydroxynicotine + Oxidized-Flavoproteins (rxn26794, EC 1.14.14.1)
- Nicotine + Reduced-Flavoproteins <=> 5 H+ + (S)-1-(methylene-11C)-2-(3-pyridinyl)pyrrolidinium + Oxidized-Flavoproteins (rxn26993, EC 1.14.14.1)
- NADPH + O2 + Nicotine => H2O + NADP + nicotine N'-oxide (rxn26996, EC 1.14.13.8)
- S-Adenosyl-L-methionine + Nicotine <=> S-Adenosyl-homocysteine + N-methylnicotinium ion (rxn26997, EC 2.1.1.49)
- UDPglucuronate + Nicotine <=> UDP + H+ + nicotine-glucuronide (rxn26998, EC 2.4.1.17)
- Nicotine => Niacin + 1-Methylpyrrolinium (rxn28399)
- H2O + Nicotine + Acceptor <=> Formaldehyde + Nornicotine + Donor-H2 (rxn40542)
- O2 + Nicotine + Reduced flavin <=> 2 H2O + H+ + Flavin + (S)-1-(methylene-11C)-2-(3-pyridinyl)pyrrolidinium (rxn43479)
- 2 O2 + Nicotine + 2 Reduced flavin <=> 2 H2O + Formate + 3 H+ + Nornicotine + 2 Flavin (rxn43589)
- O2 + Nicotine + Reduced flavin <=> H2O + H+ + Flavin + 2'-hydroxynicotine (rxn47212)
- H2O + Nicotine + Sulfur-Acceptors <=> 2 H+ + (S)-6-Hydroxynicotine + Donor-H2 (rxn48931)
- NADPH + O2 + Nicotine => H2O + NADP + trans-(S)-nicotine N(1')-oxide (rxn54535)
- O2 + Nicotine + Reduced flavin <=> H2O + Formaldehyde + H+ + Nornicotine + Flavin (rxn58419)
- H2O + Nicotine + Oxidized-Pseudoazurins <=> 2 H+ + (S)-6-Hydroxynicotine + Reduced-Pseudoazurins (rxn60059)